Organism: Homo sapiens
Source: UbiBrowser, known E3 ligase substrates

Substrates (1):
RHOA

E3 family: BTB_OTHER
E3 ubiquitin ligase: KCTD13 (potassium channel tetramerization domain containing 13)
